# Aliskiren and amlodipine
KEGG drug D10290
Also called: Aliskiren and amlodipine; Tekamulo (TN); Rasilamlo (TN)

## Properties
Component: (Aliskiren fumarate | Aliskiren), (Amlodipine besilate | Amlodipine | Amlodipine maleate)

## Efficacy
Antihypertensive

## Classification
Anatomical Therapeutic Chemical (ATC) classification > C CARDIOVASCULAR SYSTEM > C09 AGENTS ACTING ON THE RENIN-ANGIOTENSIN SYSTEM > C09X OTHER AGENTS ACTING ON THE RENIN-ANGIOTENSIN SYSTEM > C09XA Renin-inhibitors > C09XA53 Aliskiren and amlodipine
New drug approvals in Europe [br08329.html] > European public assessment reports (EPAR) authorised medicine

## Comment
Treatment of hypertension
ATC code: C09XA53

## Cross-references
PubChem: 163312321
